RHEA:87059: benzamide + H2O = benzoate + NH4(+)

Left side:
- benzamide: CHEBI:28179; formula C7H7NO, charge 0; SMILES NC(=O)c1ccccc1
- H2O [water]: CHEBI:15377; formula H2O, charge 0; SMILES O
Right side:
- benzoate: CHEBI:16150; formula C7H5O2, charge -1; SMILES O=C([O-])c1ccccc1
- NH4(+) [ammonium]: CHEBI:28938; formula H4N, charge 1; SMILES [NH4+]
Status: approved, chemically balanced.
Cross-references: KEGG R05590
Specific form of: a monocarboxylic acid amide + H2O = a monocarboxylate + NH4(+) (RHEA:12020)

Literature: PMID:19819352, PMID:11453462
